Organism: Homo sapiens
Source: CollecTRI2
Regulator class: candidate transcription cofactor
Content: signed links from curated resources and from text mining of abstracts (ExTRI2); counts in brackets are statements of an increase or a decrease

Activated targets (11):
- GLI1 (GLI family zinc finger 1): ExTRI2; PMID 30945527
- STAT1 (signal transducer and activator of transcription 1): ExTRI2 (2 up, 0 down); PMID 31230364
- FGF2 (fibroblast growth factor 2): ExTRI2; PMID 30945527
- CASP3 (caspase 3): ExTRI2; PMID 33106998
- GSK3B (glycogen synthase kinase 3 beta): ExTRI2; PMID 26146406
- ENG (endoglin): ExTRI2; PMID 30945527
- VEGFA (vascular endothelial growth factor A): ExTRI2; PMID 30945527
- STAT5A (signal transducer and activator of transcription 5A): ExTRI2; PMID 34078871
- HSPA4 (heat shock protein family A (Hsp70) member 4): ExTRI2 (4 up, 0 down); PMID 25088258
- CASP9 (caspase 9): ExTRI2; PMID 33106998
- IFI35 (interferon induced protein 35): ExTRI2 (2 up, 0 down); PMID 17197158, 10950963

Repressed targets (11):
- TERT (telomerase reverse transcriptase): ExTRI2; PMID 11916966
- CDH1 (cadherin 1): ExTRI2; PMID 33106998
- MAPK8 (mitogen-activated protein kinase 8): ExTRI2 (0 up, 2 down); PMID 24936061
- IL1B (interleukin 1 beta): ExTRI2 (0 up, 2 down); PMID 29109532
- MEF2C (myocyte enhancer factor 2C): ExTRI2; PMID 21261500
- IL6 (interleukin 6): ExTRI2 (0 up, 2 down); PMID 29109532
- IRF7 (interferon regulatory factor 7): ExTRI2; PMID 33761305
- ISG20 (interferon stimulated exonuclease gene 20): ExTRI2; PMID 34078871
- CDH2 (cadherin 2): ExTRI2; PMID 33106998
- VIM (vimentin): ExTRI2; PMID 33106998
- RELA (RELA proto-oncogene, NF-kB subunit): ExTRI2; PMID 29109532

Targets with no sign in the literature, given a positive sign by the database's default rules (9):
- MIR17HG (miR-17-92a-1 cluster host gene): ExTRI2; PMID 34078871
- SOX10 (SRY-box transcription factor 10): ExTRI2; PMID 16214168
- MYC (MYC proto-oncogene, bHLH transcription factor): ExTRI2; PMID 26874464
- ERN1 (endoplasmic reticulum to nucleus signaling 1): ExTRI2; PMID 24936061
- BRCA1 (BRCA1 DNA repair associated): ExTRI2; PMID 26874464
- IRF1 (interferon regulatory factor 1): ExTRI2; PMID 32729455
- IFIT3 (interferon induced protein with tetratricopeptide repeats 3): ExTRI2; PMID 37846815
- MYCN (MYCN proto-oncogene, bHLH transcription factor): ExTRI2; PMID 21261500
- DRAM1 (DNA damage regulated autophagy modulator 1): ExTRI2; PMID 26146406

Regulator: NMI (N-myc and STAT interactor)
